TARS: innate immunity interactions
Curated in InnateDB. Organism: Homo sapiens.

ISG15 interacts with TARS (physical association). affinity chromatography technology, PMID 16009940; unspecified method, epithelial cell, cervical cancer cell line, PMID 16009940